MNXR188299: B-ketoacyl synthetase (Anteiso-C17:1)

Reaction: 6 malonyl-CoA (MNXM1106093) + (2S)-2-methylbutanoyl-CoA (MNXM1364163) + 11 NADPH (MNXM738702) = 6 CO2 (MNXM13) + 11 NADP(+) (MNXM5) + 7 CoA (MNXM727276) + Fatty acid (Anteiso-C17:1) (MNXM8600) + 5 H2O (WATER)
Not balanced or not checked.
EC numbers: 2.3.1.41 (beta-ketoacyl-[acyl-carrier-protein] synthase I)

The same reaction in each source database:
- BiGG KAS10 (B-ketoacyl synthetase (Anteiso-C17:1)): 6 CO2 CO2 + 7 Coenzyme A + 5 H2O H2O + 11 Nicotinamide adenine dinucleotide phosphate + Fatty acid (Anteiso-C17:1) = 16 H+ + 6 Malonyl CoA C24H33N7O19P3S + 11 Nicotinamide adenine dinucleotide phosphate - reduced + 2-Methylbutanoyl-CoA
- ModelSEED rxn10026 (b-ketoacyl synthetase (Anteiso-C17:1); KAS10): 11 NADPH + 16 H+ + 6 Malonyl-CoA + 2-Methylbutyryl-CoA = 5 H2O + 11 NADP + 7 CoA + 6 CO2 + Fatty acid (Anteiso-C17:1)
